Caption: DEP sensitizes hippocampal neurons to ferroptosis by inducing lysosomal de-acidification and dysregulation of calcium homeostasis. This activates the sAC/cAMP/EPAC1 signaling axis, leading to increased mitochondrial ROS production and lipid peroxidation, ultimately accelerating ferroptotic cell death. Pharmacological inhibition of EPAC1 or sAC effectively blocks this pathway and provides neuroprotection. Key pharmacological interventions are shown: RSL3 (GPX4 inhibition), Fer-1 (ferroptosis inhibitor), QVD (caspase inhibitor), CE3F4 and AM-001 (EPAC1 inhibitors), ESI-05 (EPAC2 inhibitor), Sp-8-BnT-cAMPS (EPAC2 activator), rolipram and cilostamide (PDE inhibitors), TDI-10229 and TDI-11861 (sAC inhibitors), forskolin (tmAC activator), and dd-Ado (tmAC inhibitor). Created in BioRender. Menge, A. (2026) https://BioRender.com/rokupa0
Paper: Inhibition of EPAC1 Prevents Neuronal Death Mediated by Diesel Exhaust Particles in Ferroptotic Cell Death Conditions. Hong Yan, et al. Antioxidants (Basel). 2026 May;15(5). PMC13203856, F6
Pathway figure: DEP sensitizes hippocampal neurons to ferroptosis by inducing lysosomal de-acidification and dysregulation of calcium homeostasis
